3-alpha-Hydroxysteroids (cpd37233) in ModelSEED biochemistry

formula C19H31OR, charge 0; SMILES *C1CCC2C3CCC4C[C@H](O)CCC4(C)C3CCC12C

Synonyms: 3alpha-hydroxy steroids; 3alpha-hydroxysteroid; 3alpha-hydroxysteroids; a 3alpha-hydroxysteroid; a 3alpha-hydroxysterol

MetaCyc 3-alpha-Hydroxysteroids; ChEBI 36835

Consumed in:
- NAD-P-OR-NOP + 3-alpha-Hydroxysteroids <=> H+ + 3-Oxosteroids + NADH-P-OR-NOP (rxn43853, EC 1.1.1.357, 1.1.1.50)
- NAD + 3-alpha-Hydroxysteroids <=> NADH + H+ + 3-Oxosteroids (rxn50315)
- NADP + 3-alpha-Hydroxysteroids <=> NADPH + H+ + 3-Oxosteroids (rxn50316)